# CYP2E1 (cytochrome P450 family 2 subfamily E member 1)

Organism: Homo sapiens
Source: PhosphoSitePlus regulatory sites

Modified sites with a known effect (1):
- R379 methylation: ATRDTIFrGYLIPKG | function: protein degradation | note: me-CYP2E1 is reduced in Mat1a KO liver mitochondria; down-regulation of CYP2E1 protein level requires R379 methylation | PMID 31077594

Protein type: EC 1.14.13.n7; Endoplasmic reticulum; Lipid Metabolism - arachidonic acid; Lipid Metabolism - linoleic acid; Mitochondrial; Oxidoreductase; Xenobiotic Metabolism - drug metabolism - cytochrome P450; Xenobiotic Metabolism - metabolism by cytochrome P450
UniProt: P05181
